DENND4B: pathway-derived functional interactions
Reactome functional interaction network. Organism: Homo sapiens.

DENND4B acts on [catalysis] CHM, CHML, GDI1, GDI2, RAB10.